Organism: Sulfurisphaera tokodaii (strain DSM 16993 / JCM 10545 / NBRC 100140 / 7) (Sulfolobus tokodaii)

Sub-pathway: L-isoleucine from 2-oxobutanoate
Step 2 of 4: Ketol-acid reductoisomerase (NADP(+)), gene ilvC (STK_14450), UniProt Q971A9, EC 1.1.1.86
  (2R)-2,3-dihydroxy-3-methylbutanoate + NADP(+) = (2S)-2-acetolactate + NADPH + H(+) [RHEA:22068]
  (2R,3R)-2,3-dihydroxy-3-methylpentanoate + NADP(+) = (S)-2-ethyl-2-hydroxy-3-oxobutanoate + NADPH + H(+) [RHEA:13493]
  Cofactors: Mg(2+)
  Function: Involved in the biosynthesis of branched-chain amino acids (BCAA). Catalyzes an alkyl-migration followed by a ketol-acid reduction of (S)-2-acetolactate (S2AL) to yield (R)-2,3-dihydroxy-isovalerate. In the isomerase reaction, S2AL is rearranged via a Mg-dependent methyl migration to produce 3-hydroxy-3-methyl-2-ketobutyrate (HMKB). In the reductase reaction, this 2-ketoacid undergoes a metal-dependent reduction by NADPH to yield (R)-2,3-dihydroxy-isovalerate.
  Evidence for the pathway: by sequence model
Step 3 of 4: Dihydroxy-acid dehydratase, gene ilvD (STK_21720), UniProt Q96YK0, EC 4.2.1.9
  (2R)-2,3-dihydroxy-3-methylbutanoate => 3-methyl-2-oxobutanoate + H2O [RHEA:24809]
  (2R,3R)-2,3-dihydroxy-3-methylpentanoate => (S)-3-methyl-2-oxopentanoate + H2O [RHEA:27694]
  Cofactors: [2Fe-2S] cluster, Mg(2+)
  Function: Functions in the biosynthesis of branched-chain amino acids. Catalyzes the dehydration of (2R,3R)-2,3-dihydroxy-3-methylpentanoate (2,3-dihydroxy-3-methylvalerate) into 2-oxo-3-methylpentanoate (2-oxo-3-methylvalerate) and of (2R)-2,3-dihydroxy-3-methylbutanoate (2,3-dihydroxyisovalerate) into 2-oxo-3-methylbutanoate (2-oxoisovalerate), the penultimate precursor to L-isoleucine and L-valine, respectively.
  Evidence for the pathway: by sequence model

Pathway: L-isoleucine biosynthesis (amino-acid biosynthesis) in Sulfurisphaera tokodaii (strain DSM 16993 / JCM 10545 / NBRC 100140 / 7) (Sulfolobus tokodaii).
